Target: TXK tyrosine kinase
Class: enzyme
Family: Tec family
Genes: human TXK; mouse Txk; rat Txk

Ligands:
- Approved drug: acalabrutinib (inhibitor, inhibition; pIC50 6.4; human; PMID 26641137)
- Approved drug: bosutinib (inhibitor, inhibition; pIC50 9.5; human; PMID 19039322)
- Approved drug: ibrutinib (inhibitor, inhibition; pIC50 8.7; human; PMID 26641137)
- PRN694 (inhibitor, inhibition, selective; pIC50 8.9; human; PMID 25593320)
- compound 23 [PMID: 17600705] (inhibitor, inhibition; pIC50 9.4; human; PMID 17600705)
- compound 31 [PMID: 24915291] (inhibitor, inhibition; pIC50 8.7; human; PMID 24915291)
- compound 38 [PMID: 24915291] (inhibitor, inhibition, non-selective; pIC50 8.9; human; PMID 24915291)
- compound 7 [PMID: 22464456] (inhibitor, inhibition; pIC50 7.1; human; PMID 22464456)
- compound 9 [PMID: 26006010] (inhibitor, inhibition; pIC50 7.4; human; PMID 26006010)
- modzatinib (inhibitor, inhibition; pIC50 9.1; human; PMID 40023606)